The Celangulin V (CV) Family (TC 8.C.8)
=======================================

Transporter Classification Database family. Class 8: Accessory Factors Involved in Transport; subclass 8.C: Non-ribosomally synthesized toxins that target channels and carriers.

The Celangulin V (CV) Family The botanical insecticide celangulin V (CA-V) is a polycyclic insect digestive poison acting on midgut tissues of the target insect larvae. It is the main insecticidal constituent of Celastrus angulatus and is associated with the midgut epithelia of the target insects (Qi et al. 2006). The V-ATPase H subunit of the midgut cells of lepidopteran larvae is the putative target protein of celangulin V (Wang et al. 2017). compared the effects of CV on the midgut membrane potentials of Mythimna separata and Agrotis ipsilon larvae with those of the Cry1Ab toxin from Bacillus thuringiensis and with those of inactive CV-MIA, a synthetic derivative of CV. They investigated the changes in the apical membrane potentials (Vam) and basolateral membrane potentials (Vbm) of the midguts of sixth-instar larvae force-fed with the test toxins. Similar to the effect of Cry1Ab, the Vam of CV-treated midguts rapidly decayed over time in a dose-dependent manner while CV-MIA did not influence Vam. the Vam of A. ipsilon larval midguts directly incubated with CV decayed less than that of M. separata larval midguts. Similar to Cry1Ab, CV did not affect the Vbm of isolated midguts. CV initially inhibits V-ATPase in the apical membrane, affecting intracellular pH, homeostasis, and nutrient transport mechanisms in lepidopteran midgut cells (Wang et al. 2017). The AB subunits of the V-ATPase are the probable targets of CV (Ding et al. 2019).